Curated chemical-gene interactions, Comparative Toxicogenomics Database
Organism: Homo sapiens

The compound results in decreased activity of protein:
- F2R, F2RL3 (PMID 19124943)
- F2 (PMID 1290488)

The compound results in decreased expression of protein:
- CRP (PMID 16118546)
- MPO (PMID 18701766)

Interactions in context:
- the compound binds to and results in decreased activity of F2 protein (PMID 15080313, 15155122, 16084352)
- the compound inhibits the reaction [F2 protein results in increased expression of SELP protein] (PMID 16845256)
- F2 protein results in increased cleavage of the compound (PMID 1290488)

Compound: bivalirudin (MeSH C074619)
